Organism: Homo sapiens

## Subunits
Cyclin-C (CCNC, UniProt P24863). Component of the Mediator complex, a coactivator involved in regulated gene transcription of nearly all RNA polymerase II-dependent genes. Mediator functions as a bridge to convey information from gene-specific regulatory proteins to the basal RNA polymerase II transcription machinery. Mediator is recruited to promoters by direct interactions with regulatory proteins and serves as a scaffold for the assembly of a functional preinitiation complex with RNA polymerase II and the general transcription factors. Binds to and activates cyclin-dependent kinase CDK8 that phosphorylates the CTD (C-terminal domain) of the large subunit of RNA polymerase II (RNAp II), which may inhibit the formation of a transcription initiation complex.
Cell division protein kinase 8 (CDK8, UniProt P49336), EC 2.7.11.22; 2.7.11.23. Component of the Mediator complex, a coactivator involved in regulated gene transcription of nearly all RNA polymerase II-dependent genes. Mediator functions as a bridge to convey information from gene-specific regulatory proteins to the basal RNA polymerase II transcription machinery. Mediator is recruited to promoters by direct interactions with regulatory proteins and serves as a scaffold for the assembly of a functional preinitiation complex with RNA polymerase II and the general transcription factors. Phosphorylates the CTD (C-terminal domain) of the large subunit of RNA polymerase II (RNAp II), which may inhibit the formation of a transcription initiation complex. Phosphorylates CCNH leading to down-regulation of the TFIIH complex and transcriptional repression. Recruited through interaction with MAML1 to hyperphosphorylate the intracellular domain of NOTCH, leading to its degradation
Mediator of RNA polymerase II transcription subunit 14 (MED14, UniProt O60244). Component of the Mediator complex, a coactivator involved in the regulated transcription of nearly all RNA polymerase II-dependent genes. Mediator functions as a bridge to convey information from gene-specific regulatory proteins to the basal RNA polymerase II transcription machinery. Mediator is recruited to promoters by direct interactions with regulatory proteins and serves as a scaffold for the assembly of a functional preinitiation complex with RNA polymerase II and the general transcription factors.
Mediator of RNA polymerase II transcription subunit 23 (MED23, UniProt Q9ULK4). Required for transcriptional activation subsequent to the assembly of the preinitiation complex (By similarity). Component of the Mediator complex, a coactivator involved in the regulated transcription of nearly all RNA polymerase II-dependent genes. Mediator functions as a bridge to convey information from gene-specific regulatory proteins to the basal RNA polymerase II transcription machinery. Mediator is recruited to promoters by direct interactions with regulatory proteins and serves as a scaffold for the assembly of a functional preinitiation complex with RNA polymerase II and the general transcription factors. Required for transcriptional activation by adenovirus E1A protein. Required for ELK1-dependent transcriptional activation in response to activated Ras signaling.
Mediator of RNA polymerase II transcription subunit 6 (MED6, UniProt O75586). Component of the Mediator complex, a coactivator involved in the regulated transcription of nearly all RNA polymerase II-dependent genes. Mediator functions as a bridge to convey information from gene-specific regulatory proteins to the basal RNA polymerase II transcription machinery. Mediator is recruited to promoters by direct interactions with regulatory proteins and serves as a scaffold for the assembly of a functional preinitiation complex with RNA polymerase II and the general transcription factors.

Enzyme or complex: Mediator complex 1